Organism: Pyricularia grisea (Crabgrass-specific blast fungus) (Magnaporthe grisea)

Member: O-methyltransferase pyiA, gene pyiA, UniProt A0A4P8WAD3, EC 2.1.1.-
  Function: O-methyltransferase; part of the gene cluster that mediates the biosynthesis of the mycotoxin pyrichalasin H, a tyrosine-derived cytochalasan that inhibits the growth of rice seedlings, but also inhibits lymphocyte capping and actin polymerization and alters cell morphology (Probable) (PubMed:31099577). Pyrichalasin H is indicated as the responsible agent for the genus-specific pathogenicity of M.grisea toward crabgrass (PubMed:31099577). The first step in the pathway is catalyzed by the O-methyltransferase pyiA which methylates free tyrosine to generate the precursor O-methyltyrosine (PubMed:31099577). The hybrid PKS-NRPS pyiS, assisted by the enoyl reductase pyiC, are responsible for fusion of the O-methyltyrosine precursor and the polyketide backbone (PubMed:31099577). The polyketide synthase module (PKS) of pyiS is responsible for the synthesis of the polyketide backbone and the downstream nonribosomal peptide synthetase (NRPS) amidates the carboxyl end of the polyketide with the O-methyltyrosine precursor (PubMed:31099577). As the NRPS A-domain demonstrates substrate tolerance, pyiS can also use phenylalanine, tyrosine and even para-chlorophenylalanine as amino acid precursor, which leads to the production of novel cytochalasans, including halogenated cytochalasans (PubMed:31099577). Because pyiS lacks a designated enoylreductase (ER) domain, the required activity is provided the enoyl reductase pyiC (PubMed:31099577). Reduction by the hydrolyase pyiE leads to 1,5-dihydropyrrolone, which is substrate for dehydration and intra-molecular Diels-Alder cyclization by the Diels-Alderase pyiF to yield the required isoindolone-fused macrocycle (PubMed:32039410). The tailoring cytochrome P450 monooxygenases piyD and piyG catalyze the hydroxylation at C-18 and C-7, respectivily, whereas the short-chain dehydrogenase/reductase pyiH reduces the carbonyl at C-21 in preparation for the transfer of an acetyl group by the acetyltransferase pyiB (PubMed:31099577). These 3 reactions whose order is not clear yet, lead to the production of O-methylpyrichalasin J, a deacetylated pyrichalasin H (PubMed:31099577). Finally, pyiB converts O-methylpyrichalasin J into the final product pyrichalasin H via acetylation of C-21 (PubMed:31099577).
  Evidence for the pathway: experimental (PMID:31099577)
Member: Acetyltransferase pyiB, gene pyiB, UniProt A0A4P8WAJ7, EC 2.3.1.-
  Function: Acetyltransferase; part of the gene cluster that mediates the biosynthesis of the mycotoxin pyrichalasin H, a tyrosine-derived cytochalasan that inhibits the growth of rice seedlings, but also inhibits lymphocyte capping and actin polymerization and alters cell morphology (Probable) (PubMed:31099577). Pyrichalasin H is indicated as the responsible agent for the genus-specific pathogenicity of M.grisea toward crabgrass (PubMed:31099577). The first step in the pathway is catalyzed by the O-methyltransferase pyiA which methylates free tyrosine to generate the precursor O-methyltyrosine (PubMed:31099577). The hybrid PKS-NRPS pyiS, assisted by the enoyl reductase pyiC, are responsible for fusion of the O-methyltyrosine precursor and the polyketide backbone (PubMed:31099577). The polyketide synthase module (PKS) of pyiS is responsible for the synthesis of the polyketide backbone and the downstream nonribosomal peptide synthetase (NRPS) amidates the carboxyl end of the polyketide with the O-methyltyrosine precursor (PubMed:31099577). As the NRPS A-domain demonstrates substrate tolerance, pyiS can also use phenylalanine, tyrosine and even para-chlorophenylalanine as amino acid precursor, which leads to the production of novel cytochalasans, including halogenated cytochalasans (PubMed:31099577). Because pyiS lacks a designated enoylreductase (ER) domain, the required activity is provided the enoyl reductase pyiC (PubMed:31099577). Reduction by the hydrolyase pyiE leads to 1,5-dihydropyrrolone, which is substrate for dehydration and intra-molecular Diels-Alder cyclization by the Diels-Alderase pyiF to yield the required isoindolone-fused macrocycle (PubMed:32039410). The tailoring cytochrome P450 monooxygenases piyD and piyG catalyze the hydroxylation at C-18 and C-7, respectivily, whereas the short-chain dehydrogenase/reductase pyiH reduces the carbonyl at C-21 in preparation for the transfer of an acetyl group by the acetyltransferase pyiB (PubMed:31099577). These 3 reactions whose order is not clear yet, lead to the production of O-methylpyrichalasin J, a deacetylated pyrichalasin H (PubMed:31099577). Finally, pyiB converts O-methylpyrichalasin J into the final product pyrichalasin H via acetylation of C-21 (PubMed:31099577).
  Evidence for the pathway: curator inference (PMID:31099577)
Member: Trans-enoyl reductase pyiC, gene pyiC, UniProt A0A4P8W733, EC 1.-.-.-
  Function: Trans-enoyl reductase; part of the gene cluster that mediates the biosynthesis of the mycotoxin pyrichalasin H, a tyrosine-derived cytochalasan that inhibits the growth of rice seedlings, but also inhibits lymphocyte capping and actin polymerization and alters cell morphology (Probable) (PubMed:31099577). Pyrichalasin H is indicated as the responsible agent for the genus-specific pathogenicity of M.grisea toward crabgrass (PubMed:31099577). The first step in the pathway is catalyzed by the O-methyltransferase pyiA which methylates free tyrosine to generate the precursor O-methyltyrosine (PubMed:31099577). The hybrid PKS-NRPS pyiS, assisted by the enoyl reductase pyiC, are responsible for fusion of the O-methyltyrosine precursor and the polyketide backbone (PubMed:31099577). The polyketide synthase module (PKS) of pyiS is responsible for the synthesis of the polyketide backbone and the downstream nonribosomal peptide synthetase (NRPS) amidates the carboxyl end of the polyketide with the O-methyltyrosine precursor (PubMed:31099577). As the NRPS A-domain demonstrates substrate tolerance, pyiS can also use phenylalanine, tyrosine and even para-chlorophenylalanine as amino acid precursor, which leads to the production of novel cytochalasans, including halogenated cytochalasans (PubMed:31099577). Because pyiS lacks a designated enoylreductase (ER) domain, the required activity is provided the enoyl reductase pyiC (PubMed:31099577). Reduction by the hydrolyase pyiE, followed by dehydration and intra-molecular Diels-Alder cyclization by the Diels-Alderase pyiF then yield the required isoindolone-fused macrocycle (PubMed:32039410). The tailoring cytochrome P450 monooxygenases piyD and piyG catalyze the hydroxylation at C-18 and C-7, respectivily, whereas the short-chain dehydrogenase/reductase pyiH reduces the carbonyl at C-21 in preparation for the transfer of an acetyl group by the acetyltransferase pyiB (PubMed:31099577). These 3 reactions whose order is not clear yet, lead to the production of O-methylpyrichalasin J, a deacetylated pyrichalasin H (PubMed:31099577). Finally, pyiB converts O-methylpyrichalasin J into the final product pyrichalasin H via acetylation of C-21 (PubMed:31099577).
  Evidence for the pathway: experimental (PMID:31099577)
Member: Pyrichalasin C-18 hydroxylase, gene pyiD, UniProt A0A4P8W744, EC 1.-.-.-
  Cofactors: heme
  Location: Membrane; Single-pass membrane protein
  Function: Cytochrome P450 monooxygenase; part of the gene cluster that mediates the biosynthesis of the mycotoxin pyrichalasin H, a tyrosine-derived cytochalasan that inhibits the growth of rice seedlings, but also inhibits lymphocyte capping and actin polymerization and alters cell morphology (Probable) (PubMed:31099577). Pyrichalasin H is indicated as the responsible agent for the genus-specific pathogenicity of M.grisea toward crabgrass (PubMed:31099577). The first step in the pathway is catalyzed by the O-methyltransferase pyiA which methylates free tyrosine to generate the precursor O-methyltyrosine (PubMed:31099577). The hybrid PKS-NRPS pyiS, assisted by the enoyl reductase pyiC, are responsible for fusion of the O-methyltyrosine precursor and the polyketide backbone (PubMed:31099577). The polyketide synthase module (PKS) of pyiS is responsible for the synthesis of the polyketide backbone and the downstream nonribosomal peptide synthetase (NRPS) amidates the carboxyl end of the polyketide with the O-methyltyrosine precursor (PubMed:31099577). As the NRPS A-domain demonstrates substrate tolerance, pyiS can also use phenylalanine, tyrosine and even para-chlorophenylalanine as amino acid precursor, which leads to the production of novel cytochalasans, including halogenated cytochalasans (PubMed:31099577). Because pyiS lacks a designated enoylreductase (ER) domain, the required activity is provided the enoyl reductase pyiC (PubMed:31099577). Reduction by the hydrolyase pyiE leads to 1,5-dihydropyrrolone, which is substrate for dehydration and intra-molecular Diels-Alder cyclization by the Diels-Alderase pyiF to yield the required isoindolone-fused macrocycle (PubMed:32039410). The tailoring cytochrome P450 monooxygenases piyD and piyG catalyze the hydroxylation at C-18 and C-7, respectivily, whereas the short-chain dehydrogenase/reductase pyiH reduces the carbonyl at C-21 in preparation for the transfer of an acetyl group by the acetyltransferase pyiB (PubMed:31099577). These 3 reactions whose order is not clear yet, lead to the production of O-methylpyrichalasin J, a deacetylated pyrichalasin H (PubMed:31099577). Finally, pyiB converts O-methylpyrichalasin J into the final product pyrichalasin H via acetylation of C-21 (PubMed:31099577).
  Evidence for the pathway: curator inference (PMID:31099577)
Member: Hydrolase pyiE, gene pyiE, UniProt A0A4P8W7Y2, EC 3.7.1.-
  Function: Hydrolyase; part of the gene cluster that mediates the biosynthesis of the mycotoxin pyrichalasin H, a tyrosine-derived cytochalasan that inhibits the growth of rice seedlings, but also inhibits lymphocyte capping and actin polymerization and alters cell morphology (Probable) (PubMed:31099577). Pyrichalasin H is indicated as the responsible agent for the genus-specific pathogenicity of M.grisea toward crabgrass (PubMed:31099577). The first step in the pathway is catalyzed by the O-methyltransferase pyiA which methylates free tyrosine to generate the precursor O-methyltyrosine (PubMed:31099577). The hybrid PKS-NRPS pyiS, assisted by the enoyl reductase pyiC, are responsible for fusion of the O-methyltyrosine precursor and the polyketide backbone (PubMed:31099577). The polyketide synthase module (PKS) of pyiS is responsible for the synthesis of the polyketide backbone and the downstream nonribosomal peptide synthetase (NRPS) amidates the carboxyl end of the polyketide with the O-methyltyrosine precursor (PubMed:31099577). As the NRPS A-domain demonstrates substrate tolerance, pyiS can also use phenylalanine, tyrosine and even para-chlorophenylalanine as amino acid precursor, which leads to the production of novel cytochalasans, including halogenated cytochalasans (PubMed:31099577). Because pyiS lacks a designated enoylreductase (ER) domain, the required activity is provided the enoyl reductase pyiC (PubMed:31099577). Reduction by the hydrolyase pyiE leads to 1,5-dihydropyrrolone, which is substrate for dehydration and intra-molecular Diels-Alder cyclization by the Diels-Alderase pyiF to yield the required isoindolone-fused macrocycle (PubMed:32039410). The tailoring cytochrome P450 monooxygenases piyD and piyG catalyze the hydroxylation at C-18 and C-7, respectivily, whereas the short-chain dehydrogenase/reductase pyiH reduces the carbonyl at C-21 in preparation for the transfer of an acetyl group by the acetyltransferase pyiB (PubMed:31099577). These 3 reactions whose order is not clear yet, lead to the production of O-methylpyrichalasin J, a deacetylated pyrichalasin H (PubMed:31099577). Finally, pyiB converts O-methylpyrichalasin J into the final product pyrichalasin H via acetylation of C-21 (PubMed:31099577).
  Evidence for the pathway: experimental (PMID:32039410)
Member: Diels-Alderase pyiF, gene pyiF, UniProt A0A4P8W796, EC 5.5.1.-
  Function: Diels-Alderase; part of the gene cluster that mediates the biosynthesis of the mycotoxin pyrichalasin H, a tyrosine-derived cytochalasan that inhibits the growth of rice seedlings, but also inhibits lymphocyte capping and actin polymerization and alters cell morphology (Probable) (PubMed:31099577). Pyrichalasin H is indicated as the responsible agent for the genus-specific pathogenicity of M.grisea toward crabgrass (PubMed:31099577). The first step in the pathway is catalyzed by the O-methyltransferase pyiA which methylates free tyrosine to generate the precursor O-methyltyrosine (PubMed:31099577). The hybrid PKS-NRPS pyiS, assisted by the enoyl reductase pyiC, are responsible for fusion of the O-methyltyrosine precursor and the polyketide backbone (PubMed:31099577). The polyketide synthase module (PKS) of pyiS is responsible for the synthesis of the polyketide backbone and the downstream nonribosomal peptide synthetase (NRPS) amidates the carboxyl end of the polyketide with the O-methyltyrosine precursor (PubMed:31099577). As the NRPS A-domain demonstrates substrate tolerance, pyiS can also use phenylalanine, tyrosine and even para-chlorophenylalanine as amino acid precursor, which leads to the production of novel cytochalasans, including halogenated cytochalasans (PubMed:31099577). Because pyiS lacks a designated enoylreductase (ER) domain, the required activity is provided the enoyl reductase pyiC (PubMed:31099577). Reduction by the hydrolyase pyiE leads to 1,5-dihydropyrrolone, which is substrate for dehydration and intra-molecular Diels-Alder cyclization by the Diels-Alderase pyiF to yield the required isoindolone-fused macrocycle (PubMed:32039410). The tailoring cytochrome P450 monooxygenases piyD and piyG catalyze the hydroxylation at C-18 and C-7, respectivily, whereas the short-chain dehydrogenase/reductase pyiH reduces the carbonyl at C-21 in preparation for the transfer of an acetyl group by the acetyltransferase pyiB (PubMed:31099577). These 3 reactions whose order is not clear yet, lead to the production of O-methylpyrichalasin J, a deacetylated pyrichalasin H. Finally, pyiB converts O-methylpyrichalasin J into the final product pyrichalasin H via acetylation of C-21 (PubMed:31099577).
  Evidence for the pathway: experimental (PMID:32039410)
Member: Pyrichalasin C-7 hydroxylase, gene pyiG, UniProt A0A4V1FW34, EC 1.-.-.-
  Cofactors: heme
  Function: Cytochrome P450 monooxygenase; part of the gene cluster that mediates the biosynthesis of the mycotoxin pyrichalasin H, a tyrosine-derived cytochalasan that inhibits the growth of rice seedlings, but also inhibits lymphocyte capping and actin polymerization and alters cell morphology (Probable) (PubMed:31099577). Pyrichalasin H is indicated as the responsible agent for the genus-specific pathogenicity of M.grisea toward crabgrass (PubMed:31099577). The first step in the pathway is catalyzed by the O-methyltransferase pyiA which methylates free tyrosine to generate the precursor O-methyltyrosine (PubMed:31099577). The hybrid PKS-NRPS pyiS, assisted by the enoyl reductase pyiC, are responsible for fusion of the O-methyltyrosine precursor and the polyketide backbone (PubMed:31099577). The polyketide synthase module (PKS) of pyiS is responsible for the synthesis of the polyketide backbone and the downstream nonribosomal peptide synthetase (NRPS) amidates the carboxyl end of the polyketide with the O-methyltyrosine precursor (PubMed:31099577). As the NRPS A-domain demonstrates substrate tolerance, pyiS can also use phenylalanine, tyrosine and even para-chlorophenylalanine as amino acid precursor, which leads to the production of novel cytochalasans, including halogenated cytochalasans (PubMed:31099577). Because pyiS lacks a designated enoylreductase (ER) domain, the required activity is provided the enoyl reductase pyiC (PubMed:31099577). Reduction by the hydrolyase pyiE leads to 1,5-dihydropyrrolone, which is substrate for dehydration and intra-molecular Diels-Alder cyclization by the Diels-Alderase pyiF to yield the required isoindolone-fused macrocycle (PubMed:32039410). The tailoring cytochrome P450 monooxygenases piyD and piyG catalyze the hydroxylation at C-18 and C-7, respectivily, whereas the short-chain dehydrogenase/reductase pyiH reduces the carbonyl at C-21 in preparation for the transfer of an acetyl group by the acetyltransferase pyiB (PubMed:31099577). These 3 reactions whose order is not clear yet, lead to the production of O-methylpyrichalasin J, a deacetylated pyrichalasin H (PubMed:31099577). Finally, pyiB converts O-methylpyrichalasin J into the final product pyrichalasin H via acetylation of C-21 (PubMed:31099577).
  Evidence for the pathway: curator inference (PMID:31099577)
Member: Short-chain dehydrogenase/reductase pyiH, gene pyiH, UniProt A0A4P8W851, EC 1.1.1.-
  Function: Short-chain dehydrogenase/reductase; part of the gene cluster that mediates the biosynthesis of the mycotoxin pyrichalasin H, a tyrosine-derived cytochalasan that inhibits the growth of rice seedlings, but also inhibits lymphocyte capping and actin polymerization and alters cell morphology (Probable) (PubMed:31099577). Pyrichalasin H is indicated as the responsible agent for the genus-specific pathogenicity of M.grisea toward crabgrass (PubMed:31099577). The first step in the pathway is catalyzed by the O-methyltransferase pyiA which methylates free tyrosine to generate the precursor O-methyltyrosine (PubMed:31099577). The hybrid PKS-NRPS pyiS, assisted by the enoyl reductase pyiC, are responsible for fusion of the O-methyltyrosine precursor and the polyketide backbone (PubMed:31099577). The polyketide synthase module (PKS) of pyiS is responsible for the synthesis of the polyketide backbone and the downstream nonribosomal peptide synthetase (NRPS) amidates the carboxyl end of the polyketide with the O-methyltyrosine precursor (PubMed:31099577). As the NRPS A-domain demonstrates substrate tolerance, pyiS can also use phenylalanine, tyrosine and even para-chlorophenylalanine as amino acid precursor, which leads to the production of novel cytochalasans, including halogenated cytochalasans (PubMed:31099577). Because pyiS lacks a designated enoylreductase (ER) domain, the required activity is provided the enoyl reductase pyiC (PubMed:31099577). Reduction by the hydrolyase pyiE leads to 1,5-dihydropyrrolone, which is substrate for dehydration and intra-molecular Diels-Alder cyclization by the Diels-Alderase pyiF to yield the required isoindolone-fused macrocycle (PubMed:32039410). The tailoring cytochrome P450 monooxygenases piyD and piyG catalyze the hydroxylation at C-18 and C-7, respectivily, whereas the short-chain dehydrogenase/reductase pyiH reduces the carbonyl at C-21 in preparation for the transfer of an acetyl group by the acetyltransferase pyiB (PubMed:31099577). These 3 reactions whose order is not clear yet, lead to the production of O-methylpyrichalasin J, a deacetylated pyrichalasin H (PubMed:31099577). Finally, pyiB converts O-methylpyrichalasin J into the final product pyrichalasin H via acetylation of C-21 (PubMed:31099577).
  Evidence for the pathway: curator inference (PMID:31099577)
Member: Polyketide synthase-nonribosomal peptide synthetase pyiS, gene pyiS, UniProt A0A4P8WAE5, EC 2.3.1.-, 6.3.2.-
  Function: Hybrid PKS-NRPS synthetase; part of the gene cluster that mediates the biosynthesis of the mycotoxin pyrichalasin H, a tyrosine-derived cytochalasan that inhibits the growth of rice seedlings, but also inhibits lymphocyte capping and actin polymerization and alters cell morphology (Probable) (PubMed:31099577). Pyrichalasin H is indicated as the responsible agent for the genus-specific pathogenicity of M.grisea toward crabgrass (PubMed:31099577). The first step in the pathway is catalyzed by the O-methyltransferase pyiA which methylates free tyrosine to generate the precursor O-methyltyrosine (PubMed:31099577). The hybrid PKS-NRPS pyiS, assisted by the enoyl reductase pyiC, are responsible for fusion of the O-methyltyrosine precursor and the polyketide backbone (PubMed:31099577). The polyketide synthase module (PKS) of pyiS is responsible for the synthesis of the polyketide backbone and the downstream nonribosomal peptide synthetase (NRPS) amidates the carboxyl end of the polyketide with the O-methyltyrosine precursor (PubMed:31099577). As the NRPS A-domain demonstrates substrate tolerance, pyiS can also use phenylalanine, tyrosine and even para-chlorophenylalanine as amino acid precursor, which leads to the production of novel cytochalasans, including halogenated cytochalasans (PubMed:31099577). Because pyiS lacks a designated enoylreductase (ER) domain, the required activity is provided the enoyl reductase pyiC (PubMed:31099577). Reduction by the hydrolyase pyiE leads to 1,5-dihydropyrrolone, which is substrate for dehydration and intra-molecular Diels-Alder cyclization by the Diels-Alderase pyiF to yield the required isoindolone-fused macrocycle (PubMed:32039410). The tailoring cytochrome P450 monooxygenases piyD and piyG catalyze the hydroxylation at C-18 and C-7, respectivily, whereas the short-chain dehydrogenase/reductase pyiH reduces the carbonyl at C-21 in preparation for the transfer of an acetyl group by the acetyltransferase pyiB (PubMed:31099577). These 3 reactions whose order is not clear yet, lead to the production of O-methylpyrichalasin J, a deacetylated pyrichalasin H (PubMed:31099577). Finally, pyiB converts O-methylpyrichalasin J into the final product pyrichalasin H via acetylation of C-21 (PubMed:31099577).
  Evidence for the pathway: experimental (PMID:31099577)

Pathway: Mycotoxin biosynthesis in Pyricularia grisea (Crabgrass-specific blast fungus) (Magnaporthe grisea).
